isopatulin (cpd31714) in ModelSEED biochemistry

formula C7H6O4, charge 0, mass 154.122; SMILES O=C1C=C2COC(O)C=C2O1; InChIKey ZGBMSNKHUHZKEP-UHFFFAOYSA-N

Synonyms: 3-hydroxy-4,9-dioxabicyclo[4.3.0]nona-1,6-dien-8-one; 6-hydroxy-4H-furo[3,2-c]pyran-2(6H)-one; neopatulin

MetaCyc CPD-16725; ChEBI 145111

Consumed in:
- NADPH + H+ + isopatulin <=> NADP + (5E)-5-(2-hydroxyethylidene)-4-(hydroxymethyl)furan-2-one (rxn43352)
- isopatulin => 5,6-epoxygentisylquinone (rxn44692)